Relations of Homo sapiens MAJIN in Comparative Toxicogenomics Database, through Pathway Commons

MAJIN is affected by aflatoxin B1 [PMID 27153756]; aristolochic acid A [PMID 33212167]; benzo[a]pyrene [PMID 27901495]; bisphenol A [PMID 31601247]; butanal [PMID 26079696]; fulvestrant [PMID 31601247].